# hsa-miR-7856-5p

Organism: Mus musculus
Source: miRTarBase
Content: experimentally tested microRNA to target interactions; genes are those of the organism named

Weak evidence from HITS-CLIP聽, PMID 24038734 (1):
- Tgfbr3 (transforming growth factor, beta receptor III)
